# GDP-D-mannose + G10842 <=> GDP + G10843
KEGG reaction R09302

Equation
GDP-D-mannose + G10842 <=> GDP + G10843

Orthologs
alpha 1,3-mannosyltransferase (MNN1, K05538): budding yeast MNN1, MNT4
alpha 1,3-mannosyltransferase (MNT2, K10968): budding yeast MNT2
alpha 1,3-mannosyltransferase (MNT3, K10969): budding yeast MNT3
